# Quinupristin Drug Metabolism Action Pathway (PW145400)

Organism: Homo sapiens
Category: Drug Action

## Compounds and other labels in the diagram
Quinupristin